Production, Critical Metabolites (CGA 330050 and CGA 265307)
Key event 77, AOP-Wiki

Level of organisation: Cellular
Cell type: hepatocyte
Component: process metabolic process (GO:0008152), object thiamethoxam (CHEBI:39185), action increased
Component: process metabolic process (GO:0008152), object metabolite (CHEBI:25212), action increased
Downstream events: Induction, Liver “Dysfunctional” Changes by CGA 330050

Part of:
- Inhibition of iNOS, hepatotoxicity, and regenerative proliferation leading to liver tumors (AOP 32, as key event)